Organism: Bacteria and Archaea
Source: COG database 2024

Orthologous groups:
- SecY: Preprotein translocase subunit SecY (COG0201; category intracellular trafficking, secretion, and vesicular transport; PDB 1RH5)
- Srp: Signal recognition particle GTPase Srp/Ffh (COG0541; category intracellular trafficking, secretion, and vesicular transport; PDB 2V3C)
- FtsY: Signal recognition particle GTPase FtsY (COG0552; category intracellular trafficking, secretion, and vesicular transport; PDB 4AK9)
- SecA: Preprotein translocase subunit SecA (COG0653; category intracellular trafficking, secretion, and vesicular transport; PDB 2FSF)
- SecE: Preprotein translocase subunit SecE (COG0690; category intracellular trafficking, secretion, and vesicular transport; PMID 29684280; PDB 5MG3)
- YidC: Membrane protein insertase Oxa1/YidC/SpoIIIJ (COG0706; category cell wall/membrane/envelope biogenesis; PDB 3WO6)
- SecG: Protein translocase subunit SecG (COG1314; category intracellular trafficking, secretion, and vesicular transport; PDB 2AKH)
- Oxa1: Archaeal membrane insertase Oxa1/YidC (COG1422; category cell wall/membrane/envelope biogenesis; PMID 25583072, 26256539; PDB 5C8J)
- SecB: Preprotein translocase subunit SecB (COG1952; category intracellular trafficking, secretion, and vesicular transport; PDB 1OZB)

Pathway or functional system: Sec pathway
